Organism: Lactobacillus johnsonii (strain CNCM I-12250 / La1 / NCC 533)

Member: Thymidylate synthase, gene thyA (LJ_1471), UniProt Q74IU3, EC 2.1.1.45
  dUMP + (6R)-5,10-methylene-5,6,7,8-tetrahydrofolate = 7,8-dihydrofolate + dTMP [RHEA:12104]
  Location: Cytoplasm
  Evidence for the pathway: by sequence model

Pathway: dTTP biosynthesis (pyrimidine metabolism) in Lactobacillus johnsonii (strain CNCM I-12250 / La1 / NCC 533).
